Pathway figure: Enzymatic oxylipin synthesis pathways
Paper: Altered soluble epoxide hydrolase-derived oxylipins in patients with seasonal major depression: An exploratory study. Marie Hennebelle, et al. Psychiatry Res. ;252:94-101. PMC5611448, F1

Caption: Enzymatic oxylipin synthesis pathways. Oxylipins are synthetized from fatty acids, such as linoleic acid (LA), arachidonic acid (AA), α-linolenic acid (α-LNA), eicosapentaenoic acid (EPA) and docosahexaenoic acid (DHA) through three main enzymatic pathways. The cyclooxygenase pathway (COX) produces prostaglandins and resolvins from AA and EPA. The lipoxygenase (LOX) pathway produces hydroxy-metabolites, such as hydroxyoctadecadienoic acids (HODEs), hydroxyeicosatetraenoic acids (HETEs), hydroxyoctadecatrienoic acids (HOTrEs) and hydroxydocosahexaenoic acid (HDOHEs). Leukotrienes, lipoxins and ketones, such as oxo-octadecadienoic acids (oxo-ODEs) and oxo-eicosatetraenoic acids (oxo-ETEs), are also synthetized through the LOX pathway. Finally, the cytochrome p450 pathway generates epoxy-metabolites, such as epoxyoctamonoemoic acids (EpOMEs), epoxyeicosatrienoic acids (EpETrEs), epoxyoctadecadienoic acids (EpODEs), epoxyeicosatetraenoic acids (EpETEs) and epoxydocosapentaenoic acids (EpDPEs). These epoxy-metabolites can be converted via the soluble epoxide hydrolase (sEH) to their respective diols, dihydroxyoctadecamonoenoic acids (DiHOMEs), dihydroxyeicosatrienoic acids (DiHETrEs), dihydroxyoctadecadienoic acids (DiHODEs), dihydroxyeicostetraenoic acids (DiHETEs) and dihydroxydocosapentaenoic acids (DiHDPES). On this figure, precursors and their respective metabolites share the same color code. Adapted from .
